SETMAR (SET and mariner transposase domain methyltransferase)
Homo sapiens, PhosphoSitePlus regulatory sites

Protein type: Amino Acid Metabolism - lysine degradation; EC 2.1.1.43; METHYLTRANSFERASE; Methyltransferase; Methyltransferase, protein lysine
UniProt: Q53H47

Modified sites with a known effect (1):
- S508 phosphorylation: LYDNRRRsAQWLDQE | domain Transposase_1 | function: protein stabilization; molecular association, regulation; activity, inhibited | process: DNA repair, induced; chromatin organization, altered | protein binding: H3 (induced) | note: Chk1 half-life increased; repression of replication fork restart, induce chromatin association in IR and its reversed in HU | PMID 22231448; 25024738
